iLB1027_lipid: Amino acid metabolism: Lysine biosynthesis
Organism: Phaeodactylum tricornutum CCAP 1055/1
5 reactions and 5 genes.

1. L-aspartate-4-semialdehyde hydro-lyase (adding pyruvate and cyclizing) (DHPS_h)
   L-Aspartate 4-semialdehyde + Pyruvate -> 2,3-Dihydrodipicolinate + 2 H2O + H+  (chloroplast)
   Genes: PHATRDRAFT_11151

2. Dihydrodipicolinate reductase (DHPR_h), EC 1.5.1.34
   2,3-Dihydrodipicolinate + H+ + NADPH -> NADP+ + 2,3,4,5-Tetrahydrodipicolinate  (chloroplast)
   Genes: PHATRDRAFT_4025

3. LL-diaminopimelate aminotransferase (DAPAT_h)
   L-Glutamate + H2O + H+ + 2,3,4,5-Tetrahydrodipicolinate <-> LL-2,6-Diaminoheptanedioate + 2-Oxoglutarate  (chloroplast)
   Genes: PHATRDRAFT_22909

4. Diaminopimelate epimerase (DAPEP_h)
   LL-2,6-Diaminoheptanedioate <-> Meso-2,6-Diaminoheptanedioate  (chloroplast)
   Genes: PHATRDRAFT_34582

5. Diaminopimelate decarboxylase (DAPDC_h), EC 4.1.1.20
   Meso-2,6-Diaminoheptanedioate + H+ -> CO2 + L-Lysine  (chloroplast)
   Genes: PHATRDRAFT_21592